EC 2.5.1.20: rubber cis-polyprenylcistransferase (BRENDA) (part 1 of 2)
Reaction: polycis-polyprenyl diphosphate + isopentenyl diphosphate = diphosphate + a polycis-polyprenyl diphosphate longer by one C5 unit
Class: Transferases > Transferring alkyl or aryl groups, other than methyl groups > Transferring alkyl or aryl groups, other than methyl groups (only sub-subclass identified to date)
Synonyms: allyltransferase, rubber, chain-elongating enzyme cis-prenyltransferase, cis prenyl transferase, cis-1,4-polyprenylcistransferase, cis-prenyl transferase, cis-prenyltransferase, cisprenyltransferase, CPT, HRT1, HRT2, isopentenyl pyrophosphate cis-1,4-polyisoprenyl transferase, laticifer-specific rubber-forming enzyme, More, rubber allyltransferase, rubber polymerase, rubber prenyltransferase, rubber transferase, TkCPT1, TkCPT2, TkCPT3
KEGG pathways: Terpenoid backbone biosynthesis
MetaCyc pathways: rubber biosynthesis

Protein in Hevea brasiliensis: studied in [McMullen 1966, Archer 1969, Light 1989a, Light 1989b, Dennis 1989a, Dennis 1989b, Cornish 1993, Cornish 1996, Kang 2000, da Costa 2005, Mau 2003, Scott 2003, Scholte 2006, Cornish 2012]; rubber tree clone RRIM 600 [Rojruthai 2010]; HRT1 and HRT2 [Takahashi 2012]; HRT2 (Q8W3U4) [Yamashita 2018, Wu 2018, Yamashita 2016, Brown 2017, Guo 2018]; A0A0S3J3Q9, A0A0S3J3R0, A0A0S3J3T6, A0A0S3J4D6 [Uthup 2019]; clone RY8813 at the Experimental Farm of the Chinese Academy of Tropical Agriculture Science [Liu 2018]; Hpt4 (Q8L5B7) [Cherian 2019]; Hpt4 (Q8L5B7), HRT2 (Q8W3U4) [Amerik 2018]
Natural substrates and products in Hevea brasiliensis: isopentenyl diphosphate + cis-1,4-polyisoprene -> diphosphate + a poly-cis-polyprenyl diphosphate longer by one C5 unit (incorporation of isopentenyl diphosphate into rubber) [Archer 1969]; isopentenyl diphosphate + cis-1,4-polyisoprene -> diphosphate + a poly-cis-polyprenyl diphosphate longer by one C5 unit (50 mM phosphate buffer, pH 7.5, 40 mM 2-mercaptoethanol, 40 mM KF, 8 mM MgCl2 + substrates, 30°C, 70% incorporation small rubber particles, 50% incorporation with FL-latex, 13% with washed small particles, 4% with highly purified washed small particles, with farnesyl diphosphate or dimethylallyl diphosphate as allylic initiators 70% incorporation, similar as for small rubber particles without allylic initiators) [Rojruthai 2010]; polycis-polyprenyl diphosphate + isopentenyl diphosphate -> diphosphate + a polycis-polyprenyl diphosphate longer by one C5 unit [Cornish 2012, Takahashi 2012]; cis-farnesyl diphosphate + isopentenyl diphosphate -> diphosphate + a polycis-polyprenyl diphosphate longer by one C5 unit (the enzyme is involved in the production of natural rubber. It catalyzes the sequential cis-1,4-condensation of isopentenyl diphosphate with cis-farnesyl diphosphate and its growing chains) [Wu 2018]; polycis-polyprenyl diphosphate + isopentenyl diphosphate -> diphosphate + a polycis-polyprenyl diphosphate longer by one C5 unit (the enzyme is involved in the production of natural rubber. It catalyzes the sequential cis-1,4-condensation of isopentenyl diphosphate with cis-farnesyl diphosphate and its growing chains) [Wu 2018]
Substrates and products in Hevea brasiliensis: isopentenyl diphosphate + cis-1,4-polyisoprene -> diphosphate + a poly-cis-polyprenyl diphosphate longer by one C5 unit (reaction of the isopentenyl diphosphate occurs with existing rubber molecules possessing a terminal allylic diphosphate group) [McMullen 1966]; isopentenyl diphosphate + cis-1,4-polyisoprene -> diphosphate + a poly-cis-polyprenyl diphosphate longer by one C5 unit (of rubber particles) [McMullen 1966, Archer 1969, Light 1989a, Light 1989b, Dennis 1989a, Dennis 1989b]; isopentenyl diphosphate + cis-1,4-polyisoprene -> diphosphate + a poly-cis-polyprenyl diphosphate longer by one C5 unit (strictly stereospecific, yields exclusively cis-polyisoprene from isopentenyl diphosphate) [Archer 1969]; dimethylallyl diphosphate + isopentenyl diphosphate -> (E,E)-farnesyl diphosphate + (E)-geranyl diphosphate (product: in the absence of rubber) [Light 1989a]; dimethylallyl diphosphate + isopentenyl diphosphate -> (E,E)-farnesyl diphosphate + (E)-geranyl diphosphate (product: in the absence of rubber elongation factor bound to rubber particles) [Light 1989b]; isopentenyl diphosphate + cis-1,4-polyisoprene -> diphosphate + a poly-cis-polyprenyl diphosphate longer by one C5 unit (rubber particles have the ability to alter the stereoselective removal of the 2R-prochiral proton in favor of the removal of the 2S-prochiral proton) [Light 1989b]; isopentenyl diphosphate + cis-1,4-polyisoprene -> diphosphate + a poly-cis-polyprenyl diphosphate longer by one C5 unit (no elongation can take place without rubber molecule initiation by an allylic diphosphate i.e. geranyl diphosphate, farnesyl diphosphate or geranyl geranyl diphosphate) [Cornish 1993]; isopentenyl diphosphate + cis-1,4-polyisoprene -> diphosphate + a poly-cis-polyprenyl diphosphate longer by one C5 unit [Cornish 1996, Kang 2000, Scholte 2006]; isopentenyl diphosphate + farnesyl diphosphate + cis-1,4-polyisoprene -> diphosphate + a poly-cis-polyprenyl diphosphate longer by one C5 unit (an allylic diphosphate e.g. farnesyl diphosphate is required to initiate the biosynthesis of new rubber molecules) [Cornish 1996, Kang 2000]; isopentenyl diphosphate + farnesyl diphosphate -> diphosphate + ? [Mau 2003, Scott 2003, Scholte 2006]; assay development for determination of rubber transferase activity in purified rubber particles using photoaffinity-labeled substrate analogues, overview. The molecular weight of the rubber made during in vitro assays is primarily governed by the rate of the chain transfer reaction, that is, the termination and release of an existing rubber polymer molecule, coupled with the initiation of a new molecule in the same active site, the regulation depends strongly upon the identity of substarte and activator, overview [Cornish 2012]
Substrates and products in Hevea brasiliensis: recombinant HRT2 and HRT1 show distinct cPT activity producing polyisoprenoids with chain-lengths of C80-100, although failing to catalyze the formation of natural rubber. Recombinant HRT2, expressed in Escherichia coli, is significantly activated in the presence of a centrifuged latex fraction, resulting in the formation of polyisoprenes corresponding to natural rubber, but the recombinant HRT2 does not exhibit significant activity independently. The chain lengths of the HRT1/HRT2 products are not altered by the addition of centrifuged latex fractions, and the HRT1/HRT2 expressed in yeast compete with the rubber transferase activity of the latex fraction. Recombinantly produced polyprenyl products are apparently smaller than natural rubber molecular weight range [Takahashi 2012]; polycis-polyprenyl diphosphate + isopentenyl diphosphate -> diphosphate + a polycis-polyprenyl diphosphate longer by one C5 unit [Wu 2018]; isopentenyl diphosphate + farnesyl diphosphate -> diphosphate + natural rubber (recombinant HRT2 (and not HRT1) can synthesize natural rubber in the presence of washed latex rubber particles from Hevea, isopentenyl diphosphate, and farnesyl pyrophosphate, and divalent cations, such as Mg2+ and Mn2+) [Amerik 2018]
Cofactors in Hevea brasiliensis: ascorbic acid is not cofactor [Archer 1969]; latex specific co-factor(s) may be required to enable HRT1/HRT2 rubber transferase activity. Recombinant HRT1/HRT2 require additional cofactors from the eukaryotic cells to produce distinct cPT activity [Takahashi 2012]
Metals and ions in Hevea brasiliensis: Mg2+ (magnesium compounds essential for full activity, cannot be replaced by manganese, cobalt or iron) [Archer 1969]; Ca2+ (maximal stimulation at 5 mM) [Light 1989a]; Mg2+ (required for activity) [Light 1989a, Kang 2000, Scholte 2006]; Mg2+ (maximal stimulation at 1 mM) [Light 1989a]; Mn2+ (stimulates, maximal activity at 1 mM) [Light 1989a]; Pb2+ (maximal stimulation at 5 mM) [Light 1989a]; Mg2+ (maximal activity at 2 mM, inhibition above 10 mM) [Kang 2000]; Mg2+ (activating above and below 8 mM, metal ion concentration regulates rubber initiation rate, biosythetic rate and molecular weight of product) [da Costa 2005]; Mn2+ (metal ion concentration regulates rubber initiation rate, biosythetic rate and molecular weight of product) [da Costa 2005]; Mg2+ (at 10 mM, maximum of activity) [Scott 2003]; Mn2+ (at 3.8 mM, maximum of activity) [Scott 2003]; Mn2+ (required for activity) [Scholte 2006]; Mg2+ (activates) [Cornish 2012]; Mg2+ (recombinant HRT2 (and not HRT1) can synthesize natural rubber in the presence of washed latex rubber particles from Hevea, isopentenyl diphosphate, and farnesyl pyrophosphate, and divalent cations, such as Mg2+ and Mn2+) [Amerik 2018]; Mn2+ (recombinant HRT2 (and not HRT1) can synthesize natural rubber in the presence of washed latex rubber particles from Hevea, isopentenyl diphosphate, and farnesyl pyrophosphate, and divalent cations, such as Mg2+ and Mn2+) [Amerik 2018]
Activators (+) in Hevea brasiliensis: neryl diphosphate (accelerates activity) [Archer 1969]; sulfhydryl compound (essential for full activity) [Archer 1969]; 2-mercaptoethanol (10 mM, not as effective as dithiothreitol) [Light 1989a]; dithiothreitol (10 mM, required for maximal stability) [Light 1989a]; Rubber elongation factor (i.e.REF, protein tightly bound to serum-free rubber particles, required for prenyltransferase activity, no requirement for farnesyl diphosphate synthase activity) [Dennis 1989a]; Rubber elongation factor (amino acid sequence of REF) [Dennis 1989b]; recombinant HRT2, expressed in Escherichia coli, is significantly activated in the presence of a centrifuged latex fraction, resulting in the formation of polyisoprenes corresponding to natural rubber, but the recombinant HRT2 does not exhibit significant activity independently. HRT1/HRT2 require additional cofactors from the eukaryotic cells to produce distinct cPT activity, which seem to be contained in latex species [Takahashi 2012]
Inhibitors (-) in Hevea brasiliensis: EDTA (50 mM, strong inhibition) [Archer 1969]; farnesyl diphosphate [Archer 1969]; iodoacetamide [Archer 1969]; N-ethylmaleimide [Archer 1969]; p-chloromercuribenzoate (50 mM, strong inhibition) [Archer 1969]; Co2+ (0.1-1 mM, complete inhibition) [Light 1989a]; diphosphate [Light 1989a]; iodoacetamide (complete inhibition) [Light 1989a]; iodoacetic acid [Light 1989a]; Sodium diphosphate [Light 1989a]; Sodium phosphate [Light 1989a]; Thiol alkylating agents [Light 1989a]; Zn2+ (0.1-1 mM, complete inhibition) [Light 1989a]; Mg2+ (inhibitory around 8 mM, activating above and below) [da Costa 2005]; (Z)-2-farnesyl-3-methylbutenedioic acid dilithium salt (i.e. SG-129, 25% inhibition at 0.18 mM, noncompetitive) [Mau 2003]; (Z)-2-octyl-3-methylbutenedioic acid dilithium salt (i.e. SG-296, 40% inhibition at 0.18 mM) [Mau 2003]; alpha-hydroxyfarnesylphosphonic acid (i.e. HFPA, competitive) [Mau 2003]; chaetomellic acid (inhibitory in 20fold molar excess over isopentenyl diphosphate or 200fold molar excess over farnesyl diphosphate, competitive) [Mau 2003]; EDTA (4 mM, about 10% residual activity) [Scott 2003]
Ki in Hevea brasiliensis: 5 mM for Sodium diphosphate [Light 1989a]; 200 mM for diphosphate [Light 1989a]; 0.042 mM for chaetomellic acid (pH 7.5, 25°C) [Mau 2003]; 0.064 mM for alpha-hydroxyfarnesylphosphonic acid (pH 7.5, 25°C) [Mau 2003]; 0.14 mM for (Z)-2-farnesyl-3-methylbutenedioic acid dilithium salt (pH 7.5, 25°C) [Mau 2003]
KM in Hevea brasiliensis: 0.5 mM for isopentenyl diphosphate (pH 7.5, 25°C) [Scott 2003]; 2.2 mM for farnesyl diphosphate (pH 7.5, 25°C) [Scott 2003]; kinetics analysis, overview [Cornish 2012]
Specific activity in Hevea brasiliensis: 2.3 microM isopentenyl diphosphate incorporation/g dry rubber/4 h for small rubber particles, 0.7 microM isopentenyl diphosphate incorporation/g dry rubber/4 h for purified and washed small rubber particles, almost no isopentenyl diphosphate incorporation/g dry rubber/4 h for washed and highly purified small rubber particles, in vitro, 50 mM phosphate buffer, pH 7.5, 40 mM 2-mercaptoethanol, 40 mM KF, 8 mM MgCl2 + substrates, 30°C, small rubber particle activity decreases with increasing dimethylallyl diphosphate concentration, dimethylallyl diphosphate slightly increases activity in washed small particles not in a dose-dependent manner [Rojruthai 2010]
Function in Hevea brasiliensis: metabolism (the isoprenoid pathway includes the enzymes that can also compete with rubber transferase for isopentenyl pyrophosphate (monomer), allylic pyrophosphate (initiator), and magnesium ions (activator), overview) [Cornish 2012]; metabolism (HRT2 is thought to be a key enzyme in the biosynthesis of natural rubber) [Takahashi 2012]; metabolism (the enzyme is implicated in latex metabolism) [Wu 2018]; metabolism (the enzyme is involved in the biosynthesis of natural rubber. It exhibits distinct rubber transferase activity in vitro only when it is introduced on detergent washed Hevea rubber particles by a cell-free translation-coupled system) [Yamashita 2016]; evolution (a detailed sequence structure analysis of the most prominent variant, RubCPT1 from five genotypes reveales that despite their common Wickham base origin, there exists abundant genetic diversity in this important rubber biosynthesis gene among them. The abundance of non-synonymous SNPs and their inheritance pattern indicate that most of the SNP substitutions are not of recent origin but is the result of naturally occurred recombination events present in the seeds even before they are collected by Sir Hendry Wickham from the Amazon base) [Uthup 2019]; metabolism (the enzyme responsible for the synthesis of long polyisoprene chains. It is involved in biosynthesis of natural rubber) [Brown 2017]; metabolism (the enzyme is involved in rubber biosynthesis pathway) [Liu 2018]
Expression in Hevea brasiliensis: up-regulated (recombinant expression of HRT2 in Escherichia coli is significantly activated in the presence of a centrifuged latex fraction, resulting in the formation of polyisoprenes corresponding to natural rubber) [Takahashi 2012]; up-regulated (rubber yields and/or yield characteristics are significantly positively correlated with enzyme expression levels. The up-regulation of the gene might be related to the latex production of rubber trees under the stress of bark tapping and latex metabolism. Both bark tapping and ethephon and methyl jasmonate stimulation could significantly increase the transcript levels, which shows the greatest expression levels during the last stage of incipient tapping after tree opening) [Wu 2018]; down-regulated (HbRZFP1 expression leads to suppression of expression of rubber transferase gene HRT2. HbRZFP1 may be a negative transcription regulator of HRT2 that is involved in natural rubber biosynthesis in Hevea brasiliensis) [Guo 2018]; up-regulated (the 5'UTR intron of the promoter of the rubber transferase gene (HRT2) suppresses the expression of HRT2) [Guo 2018]; up-regulated (the presence of the 14-3-3 protein HbGF14a, may be sufficient to activate natural rubber biosynthesis) [Guo 2018]; up-regulated (expression of rubber transferase is up-regulated by methyl jasmonate treatment) [Liu 2018]
Localisation in Hevea brasiliensis: particle-bound (surface of rubber particles) [McMullen 1966]; particle-bound (cis-1,4-prenyl transferase is firmly associated with the rubber particle) [Cornish 1993]; particle-bound [Cornish 1996, Kang 2000]; cytoplasm (at the surface of cytoplasmic rubber particles) [Cornish 2012]; membrane (bound) [Cornish 2012]; cytoplasm [Takahashi 2012]; localization of the enzyme on small rubber particle and lutoid particles, which are considered to be polydispersed lysosomal vacuole [Takahashi 2012]; cytosol (cis-prenyltransferase is a soluble, cytosolic protein. Small rubber particle protein can recruit cis-prenyltransferase to the endoplasmic reticulum and interaction of cis-prenyltransferase with 1-REF bridging protein leads to both proteins relocating to the plasma membrane) [Brown 2017]; soluble [Brown 2017]
Source tissue in Hevea brasiliensis: latex (serum) [McMullen 1966]; latex (surface of rubber particles) [McMullen 1966]; leaf [McMullen 1966, Archer 1969, Light 1989a, Dennis 1989a]; latex [Archer 1969, Light 1989a, Dennis 1989a, Cornish 1996, Kang 2000, Takahashi 2012]; latex (cis-1,4-prenyl transferase is firmly associated with the rubber particle) [Cornish 1993]; laticifer [Takahashi 2012]; bark (strongly expressed in latex and bark) [Wu 2018]; latex (strongly expressed in latex and bark) [Wu 2018]; bark [Liu 2018]; latex (expressed mainly in latex) [Amerik 2018]
Subunits in Hevea brasiliensis: dimer (2 * 38000, SDS-PAGE) [Light 1989a]; x * 41000, recombinant C-terminally His6-tagged HRT1 or HRT2, SDS-PAGE [Takahashi 2012]; the rubber transferase HRT1 appears to be part of a surface-bound complex held at the rubber particle surface by a transmembrane tethered CPB protein (HMBR protein). The rubber transferase complex likely includes proteins involved in substrate binding, catalysis, molecular weight regulation and correct channelling of the rubber polymer into the rubber particle interior. Many additional proteins also are associated with rubber particles. These include membrane-bound proteins and other proteins merely rubber particle-associated which can be readily displaced [Cherian 2019]
Molecular weight in Hevea brasiliensis: 60000 Da (gel filtration) [Archer 1969]; 38000 Da (2 * 38000, SDS-PAGE) [Light 1989a]; 70000 Da (gel filtration) [Light 1989a]; 41000 Da (x * 41000, recombinant C-terminally His6-tagged HRT1 or HRT2, SDS-PAGE) [Takahashi 2012]
pH optimum in Hevea brasiliensis: 7.5 (assay at) [Takahashi 2012]
Temperature optimum in Hevea brasiliensis: 30 °C (assay at) [McMullen 1966, Archer 1969, Takahashi 2012]; 25 °C (assay at) [Light 1989a]
Thermal stability in Hevea brasiliensis: 40 °C (10 min, partial denaturation) [Archer 1969]; 60 °C (10 min, complete inactivation) [Archer 1969]
Storage in Hevea brasiliensis: -80°C, 25 mM Tris-HCl, pH 8, 10 mM dithiothreitol, 1 mM MgSO4, 30% glycerol, 0.1% sodium azide, at least 6 months, no loss of activity [Light 1989a]
Oxidation stability in Hevea brasiliensis: thiols stabilize [Light 1989a]
Cloning in Hevea brasiliensis: recombinant expression of C-terminally His6-tagged HRT2 in Escherichia coli, expression of C-terminally His6-tagged HRT1 amd HRT2 in Saccharomyces cerevisiae and Arabidopsis thaliana T87 cultured cells, predominantly in the membrane fraction in yeast cells [Takahashi 2012]; transient expression in Nicotiana benthamiana leaves [Brown 2017]
Purification in Hevea brasiliensis: partial [McMullen 1966]; pH 5.4, ammonium sulfate, Sephadex G-100, DEAE-Sephadex, partial purification [Archer 1969]; ammonium sulfate, DE52, Sephacryl S-200, hexyl-Sepharose, Mono Q [Light 1989a]; centrifugation to separate small rubber particles from the lower layer, dilution with 0.01 M phosphate buffer, pH 7.0 to 30% dry rubber content, washed particles are produced by washing with 0.25 M Tris-HCl, pH 8.0, with 1% Tween-20 and 5 mM 2-mercaptoethanol, applied to a Ultrogel AcA-44 column, centrifuged and diluted to 15% dry rubber content, highly purified small particles are produced by further centrifugation with 0.5% Triton X-100, exchange by buffer and centrifugation, cream phase diluted to 15% dry rubber content [Rojruthai 2010]
Application in Hevea brasiliensis: synthesis (metal ion concentration regulates rubber initiation rate, biosythetic rate and molecular weight of product) [da Costa 2005]; synthesis (natural rubber is one of the most important raw materials, and is industrially utilized for a huge variety of rubber products such as car tires. Natural rubber is synthesized by the rubber transferase on rubber particles in latex. The purified rubber particles show increasing levels of the rubber transferase activities with decreasing particle size) [Yamashita 2018]
Names used in Hevea brasiliensis: enzyme has activities of EC 2.5.1.20 and EC 2.5.1.10 [Light 1989b]; rubber transferase [Scholte 2006, Rojruthai 2010, Cornish 2012, Yamashita 2018, Yamashita 2016, Guo 2018, Cherian 2019]; cis-prenyltransferase [Rojruthai 2010, Wu 2018, Brown 2017]; cis prenyl transferase [Cornish 2012]; cisprenyltransferase [Takahashi 2012]; CPT [Takahashi 2012, Wu 2018]; HRT1 [Takahashi 2012, Cherian 2019, Amerik 2018]; HRT2 [Takahashi 2012, Guo 2018, Amerik 2018]; rTase [Yamashita 2018, Yamashita 2016]; RubCPT1 [Uthup 2019]; CPT6 [Brown 2017]; RT-ase complex [Cherian 2019]; rubber transferase complex [Cherian 2019]; rubber transferase 1 [Amerik 2018]; rubber transferase 2 [Amerik 2018]

Protein in Parthenium argentatum: guayule [Madhavan 1984]; var N565II; guayule [Benedict 1989]; studied in [Cornish 1994, Siler 1994, Sundar 2000, Mau 2003, Scott 2003, Scholte 2006, da Costa 2006, Cornish 2012]; enzyme activity is induced by cool night temperatures of 20°C [Cornish 2003]; A0A384WD98 [Lakusta 2019]
Natural substrates and products in Parthenium argentatum: presence of a single rubber transferase capable of using isopentenyl diphosphate in purified rubber particles [Cornish 2012]; polycis-polyprenyl diphosphate + isopentenyl diphosphate -> diphosphate + a polycis-polyprenyl diphosphate longer by one C5 unit [Cornish 2012]
Substrates and products in Parthenium argentatum: isopentenyl diphosphate + cis-1,4-polyisoprene -> diphosphate + a poly-cis-polyprenyl diphosphate longer by one C5 unit (of rubber particles) [Madhavan 1984]; dimethylallyl diphosphate + isopentenyl diphosphate -> (E,E)-farnesyl diphosphate + (E)-geranyl diphosphate [Benedict 1989]; isopentenyl diphosphate + cis-1,4-polyisoprene -> diphosphate + a poly-cis-polyprenyl diphosphate longer by one C5 unit (allylic diphosphate; product: the peak molecular weight of the radioactive polymer increases from 70000 Da in 15 min to 750000 Da in 3 h, the weight average molecular weight of the polymer synthesized over a 3 h period is 117000 Da compared to 149000 Da of the natural rubber polymer) [Benedict 1989]; isopentenyl diphosphate + cis-1,4-polyisoprene -> diphosphate + a poly-cis-polyprenyl diphosphate longer by one C5 unit (of rubber particles; product: the peak molecular weight of the radioactive polymer increases from 70000 Da in 15 min to 750000 Da in 3 h, the weight average molecular weight of the polymer synthesized over a 3 h period is 117000 Da compared to 149000 Da of the natural rubber polymer) [Benedict 1989]; isopentenyl diphosphate + cis-1,4-polyisoprene -> diphosphate + a poly-cis-polyprenyl diphosphate longer by one C5 unit [Cornish 1994, Siler 1994, Scholte 2006, da Costa 2006]; isopentenyl diphosphate + farnesyl diphosphate + cis-1,4-polyisoprene -> diphosphate + a poly-cis-polyprenyl diphosphate longer by one C5 unit (an allylic diphosphate e.g. farnesyl diphosphate is required to initiate the biosynthesis of new rubber molecules) [Siler 1994]; isopentenyl diphosphate + cis-1,4-polyisoprene -> diphosphate + a poly-cis-polyprenyl diphosphate longer by one C5 unit (effectivity of initiator molecule in descending order: geranyl geranyl diphosphate, farnesyl diphosphate, geranyl diphosphate, dimethylallyl diphosphate) [Sundar 2000]; isopentenyl diphosphate + farnesyl diphosphate -> diphosphate + ? [Mau 2003, Scott 2003, Scholte 2006]; assay development for determination of rubber transferase activity in purified rubber particles using photoaffinity-labeled substrate analogues, overview. The molecular weight of the rubber made during in vitro assays is primarily governed by the rate of the chain transfer reaction, that is, the termination and release of an existing rubber polymer molecule, coupled with the initiation of a new molecule in the same active site, the regulation depends strongly upon the identity of substarte and activator, overview [Cornish 2012]
Metals and ions in Parthenium argentatum: Mg2+ (required for activity) [Madhavan 1984, Benedict 1989, Scholte 2006]; Mg2+ (Km: 0.52 mM) [Benedict 1989]; Mg2+ [Sundar 2000]; Mg2+ (at 8 mM, maximum of activity) [Scott 2003]; Mn2+ (at 6.8 mM, maximum of activity) [Scott 2003]; Mn2+ (required for activity) [Scholte 2006]; Mg2+ (highest rate of rubber biosynthesis at 40 mM, the affinity of the rubber transferase for isopentenyl diphosphate is highly dependent on Mg2+) [da Costa 2006]; Mg2+ (activates) [Cornish 2012]
Activators (+) in Parthenium argentatum: glutathione (required for maximal activity) [Madhavan 1984, Benedict 1989]; rubber particle [Madhavan 1984]
Inhibitors (-) in Parthenium argentatum: (Z)-2-farnesyl-3-methylbutenedioic acid dilithium salt (i.e. SG-129, 27-48% inhibition at 0.18 mM, competitive) [Mau 2003]; alpha-hydroxyfarnesylphosphonic acid (i.e. HFPA, competitive) [Mau 2003]; chaetomellic acid (27-48% inhibition at 0.18 mM, competitive) [Mau 2003]; not inhibitory: (Z)-2-octyl-3-methylbutenedioic acid dilithium salt [Mau 2003]; EDTA (4 mM, about 20% residual activity) [Scott 2003]; Mg2+ (inhibitory effect at 20 mM and above) [da Costa 2006]
Ki in Parthenium argentatum: 0.0088 mM for chaetomellic acid (pH 7.5, 25°C) [Mau 2003]; 0.025 mM for (Z)-2-farnesyl-3-methylbutenedioic acid dilithium salt (pH 7.5, 25°C) [Mau 2003]; 0.42 mM for alpha-hydroxyfarnesylphosphonic acid (pH 7.5, 25°C) [Mau 2003]
KM in Parthenium argentatum: 0.083 mM for isopentenyl diphosphate [Benedict 1989]; 0.096 mM for dimethylallyl diphosphate [Benedict 1989]; 0.52 mM for Mg2+ [Benedict 1989]; 0.04 mM for farnesyl diphosphate (pH 7.5, 25°C) [Scott 2003]; 0.4 mM for isopentenyl diphosphate (pH 7.5, 25°C) [Scott 2003]; kinetics analysis, overview [Cornish 2012]
Specific activity in Parthenium argentatum: 0.000695 µmol/min/mg (partially purified enzyme) [Madhavan 1984]
Function in Parthenium argentatum: metabolism (the isoprenoid pathway includes the enzymes that can also compete with rubber transferase for isopentenyl pyrophosphate (monomer), allylic pyrophosphate (initiator), and magnesium ions (activator), overview) [Cornish 2012]; metabolism (involved in natural rubber biosynthesis) [Lakusta 2019]
Expression in Parthenium argentatum: up-regulated (induced by cold-stress) [Lakusta 2019]
Localisation in Parthenium argentatum: particle-bound [Cornish 1994]; cytoplasm (at the surface of cytoplasmic rubber particles) [Cornish 2012]; membrane (bound) [Cornish 2012]
Source tissue in Parthenium argentatum: latex [Madhavan 1984, Cornish 1994]; leaf [Madhavan 1984, Lakusta 2019]; mesophyll [Madhavan 1984]; stem [Madhavan 1984]; stem (stem bark tissue) [Sundar 2000]; plant (in young branches, enzyme activity is induced by cool night temperatures of 20°C) [Cornish 2003]; seedling (in seedlings younger than 200 days, enzyme activity is not induced by cool night temperatures of 20°C) [Cornish 2003]; parenchyma [Cornish 2012]; stem (predominantly expressed in stem) [Lakusta 2019]
Molecular weight in Parthenium argentatum: a large protein complex of 450000 Da may play a role in rubber transferase activity [Siler 1994]
Temperature optimum in Parthenium argentatum: 30 °C (assay at) [Madhavan 1984]; 16 °C (assay at) [Cornish 2012]
Thermal stability in Parthenium argentatum: 25 °C (enzyme activity in rubber particles purified from line 593 decreases below limits of detection in 1 h at 25°C, whereas activity is stable for much longer in particles from line 11591) [Cornish 2012]
Purification in Parthenium argentatum: ammonium sulfate, Sephadex G-25, DEAE-cellulose, partial purification [Madhavan 1984]; partially [da Costa 2006]; Parthenium argentatum makes rubber in parenchyma cells, which must be homogenized to release the rubber particles, the method for purification of enzymatically active rubber particles from the plant requires homogenization that also releases copious amounts of proteases and other degradative enzymes, with a resultant decrease in enzyme stability and half-life, overview [Cornish 2012]
Names used in Parthenium argentatum: rubber transferase [Scholte 2006, da Costa 2006, Cornish 2012]; cis-prenyltransferase [da Costa 2006]; cis prenyl transferase [Cornish 2012]; CPT3 [Lakusta 2019]

References:
[McMullen 1966] McMullen, A.I.; McSweeney, G.P. The biosynthesis of rubber. Incorporation of isopentenyl pyrophosphate into purfied rubber particles by a soluble latex-serum enzyme (1966), Biochem. J., 101, 42-47.
[Archer 1969] Archer, B.L.; Cockbain, E.G. Rubber transferase from hevea brasiliensis latex (1969), Methods Enzymol., 15, 476-480.
[Light 1989a] Light, D.R.; Dennis, M.S. Purification of a prenyltransferase that elongates cis-polyisoprene rubber from the latex of Hevea brasiliensis (1989), J. Biol. Chem., 264, 18589-18597.
[Light 1989b] Light, D.R.; Lazarus, R.A.; Dennis, M.S. Rubber elongation by farnesyl pyrophosphate synthases involves a novel switch in enzyme stereospecificity (1989), J. Biol. Chem., 264, 18598-18607.
[Dennis 1989a] Dennis, M.S.; Light, D.R. Rubber elongation factor from Hevea brasiliensis. Identification, characterization, and role in rubber biosynthesis (1989), J. Biol. Chem., 264, 18608-18617.
[Dennis 1989b] Dennis, M.S.; Henzel, W.J.; Bell, J.; Kohr, W.; Light, D.R. Amino acid sequence of rubber elongation factor protein associated with rubber particles in Hevea latex (1989), J. Biol. Chem., 264, 18618-18626.
[Madhavan 1984] Madhavan, S.; Benedict, C.R. Isopentenyl pyrophosphate cis-1,4-polyisoprenyl transferase from guayule (Parthernium argentatum gray) (1984), Plant Physiol., 75, 908-913.
[Benedict 1989] Benedict, C.R.; Madhavan, S.; Greenblatt, G.A.; Venkatachalam, K.V.; Foster, M.A. The Enzymatic Synthesis of Rubber Polymer in Parthenium argentatum Gray (1989), Plant Physiol., 92, 816-821.
[Cornish 1993] Cornish, K. The separate roles of plant cis and trans prenyl transferases in cis-1,4-polyisoprene biosynthesis (1993), Eur. J. Biochem., 218, 267-271.
[Cornish 1994] Cornish, K.; Siler, D.J.; Grosjean, K.K. Immunoinhibition of rubber particle-bound cis-prenyl transferases in Ficus elastica and Parthenium argentatum (1994), Phytochemistry, 35, 1425-1428.
[Siler 1994] Siler, D.J.; Cornish, k. Identification of Parthenium argentatum rubber particle proteins immunoprecipitated by an antibody that specifically inhibits rubber transferase activity (1994), Phytochemistry, 36, 623-627.
[Cornish 1996] Cornish, K.; Siler, D.J. Characterization of cis-prenyl transferase activity localized in a buoyant fraction of rubber particles from Ficus elastica latex (1996), Plant Physiol. Biochem., 34, 377-384.
[Kang 2000] Kang, H.; Kang, M.Y.; Han, K.H. Identification of natural rubber and characterization of rubber biosynthetic activity in fig tree (2000), Plant Physiol., 123, 1133-1142.
[Sundar 2000] Sundar, D.; Reddy, A.R. Low night temperature-induced changes in photosynthesis and rubber accumulation in guayule (Parthenium argentatum Gray) (2000), Photosynthetica, 38, 421-427.
[da Costa 2005] da Costa, B.M.; Keasling, J.D.; Cornish, K. Regulation of rubber biosynthetic rate and molecular weight in Hevea brasiliensis by metal cofactor (2005), Biomacromolecules, 6, 279-289.
[Mau 2003] Mau, C.J.; Garneau, S.; Scholte, A.A.; Van Fleet, J.E.; Vederas, J.C.; Cornish, K. Protein farnesyltransferase inhibitors interfere with farnesyl diphosphate binding by rubber transferase (2003), Eur. J. Biochem., 270, 3939-3945.
[Cornish 2003] Cornish, K.; Backhaus, R.A. Induction of rubber transferase activity in guayule (Parthenium argentatum Gray) by low temperatures (2003), Ind. Crops Prod., 17, 83-92.
[Scott 2003] Scott, D.J.; da Costa, B.M.; Espy, S.C.; Keasling, J.D.; Cornish, K. Activation and inhibition of rubber transferases by metal cofactors and pyrophosphate substrates (2003), Phytochemistry, 64, 123-134.
[Scholte 2006] Scholte, A.A.; Vederas, J.C. Incorporation of deuterium-labelled analogs of isopentenyl diphosphate for the elucidation of the stereochemistry of rubber biosynthesis (2006), Org. Biomol. Chem., 4, 730-742.
[da Costa 2006] da Costa, B.M.; Keasling, J.D.; McMahan, C.M.; Cornish, K. Magnesium ion regulation of in vitro rubber biosynthesis by Parthenium argentatum Gray (2006), Phytochemistry, 67, 1621-1628.
[Rojruthai 2010] Rojruthai, P.; Sakdapipanich, J.T.; Takahashi, S.; Hyegin, L.; Noike, M.; Koyama, T.; Tanaka, Y. In vitro synthesis of high molecular weight rubber by Hevea small rubber particles (2010), J. Biosci. Bioeng., 109, 107-114.
[Cornish 2012] Cornish, K.; Xie, W. Natural rubber biosynthesis in plants: rubber transferase (2012), Methods Enzymol., 515, 63-82.
[Takahashi 2012] Takahashi, S.; Lee, H.; Yamashita, S.; Koyama, T. Characterization of cis-prenyltransferases from the rubber producing plant Hevea brasiliensis heterologously expressed in yeast and plant cells (2012), Plant Biotechnol., 29, 411-417.
[Yamashita 2018] Yamashita, S.; Mizuno, M.; Hayashi, H.; Yamaguchi, H.; Miyagi-Inoue, Y.; Fushihara, K.; Koyama, T.; Nakayama, T.; Takahashi, S. Purification and characterization of small and large rubber particles from Hevea brasiliensis (2018), Biosci. Biotechnol. Biochem., 82, 1011-1020 .
[Wu 2018] Wu, C.; Lan, L.; Li, Y.; Nie, Z.; Zeng, R. The relationship between latex metabolism gene expression with rubber yield and related traits in Hevea brasiliensis (2018), BMC Genomics, 19, 897 .
[Yamashita 2016] Yamashita, S.; Yamaguchi, H.; Waki, T.; Aoki, Y.; Mizuno, M.; Yanbe, F.; Ishii, T.; Funaki, A.; Tozawa, Y.; Miyagi-Inoue, Y.; Fushihara, K.; Nakayama, T.; Takahashi, S. Identification and reconstitution of the rubber biosynthetic machinery on rubber particles from Hevea brasiliensis (2016), eLife, 5, e19022 .
[Lakusta 2019] Lakusta, A.M.; Kwon, M.; Kwon, E.G.; Stonebloom, S.; Scheller, H.V.; Ro, D.K. Molecular studies of the protein complexes involving cis-prenyltransferase in Guayule (Parthenium argentatum), an alternative rubber-producing plant (2019), Front. Plant Sci., 10, 165 .
[Uthup 2019] Uthup, T.K.; Rajamani, A.; Ravindran, M.; Saha, T. Distinguishing CPT gene family members and vetting the sequence structure of a putative rubber synthesizing variant in Hevea brasiliensis (2019), Gene, 689, 183-193 .
[Brown 2017] Brown, D.; Feeney, M.; Ahmadi, M.; Lonoce, C.; Sajari, R.; Di Cola, A.; Frigerio, L. Subcellular localization and interactions among rubber particle proteins from Hevea brasiliensis (2017), J. Exp. Bot., 68, 5045-5055 .
[Guo 2018] Guo, D.; Yang, Z.P.; Li, H.L.; Wang, Y.; Zhu, J.H.; Peng, S.Q. The 14-3-3 protein HbGF14a interacts with a RING zinc finger protein to regulate expression of the rubber transferase gene in Hevea brasiliensis (2018), J. Exp. Bot., 69, 1903-1912 .
[Liu 2018] Liu, J.P.; Hu, J.; Liu, Y.H.; Yang, C.P.; Zhuang, Y.F.; Guo, X.L.; Li, Y.J.; Zhang, L. Transcriptome analysis of Hevea brasiliensis in response to exogenous methyl jasmonate provides novel insights into regulation of jasmonate-elicited rubber biosynthesis (2018), Physiol. Mol. Biol. Plants, 24, 349-358 .
[Cherian 2019] Cherian, S.; Ryu, S.B.; Cornish, K. Natural rubber biosynthesis in plants, the rubber transferase complex, and metabolic engineering progress and prospects (2019), Plant Biotechnol. J., 17, 2041-2061 .
[Amerik 2018] Amerik, A.; Martirosyan, Y.; Gachok, I. Regulation of natural rubber biosynthesis by proteins associated with rubber particles (2018), Russ. J. Bioorg. Chem., 44, 140-149 .